EBLN2 (Homo sapiens): relations recorded in Comparative Toxicogenomics Database
Pathway Commons computed the links between genes from records about chemicals. Many just mean that two genes share a chemical or a treatment in the cited papers.

EBLN2 has its expression controlled by INS [PMID 28628672].
EBLN2 is affected by 2-palmitoylglycerol [PMID 37199045]; 3-isobutyl-1-methyl-7H-xanthine [PMID 28628672]; 4,4'-sulfonyldiphenol [PMID 28628672]; Lactic Acid [PMID 30851411]; Vincristine [PMID 23649840]; aflatoxin B1 [PMID 32234424]; aristolochic acid A [PMID 33212167]; bisphenol A [PMID 25047013, 28628672]; cadmium atom [PMID 35301059]; cadmium dichloride [PMID 25596134]; chloroacetaldehyde [PMID 25596134]; cidofovir anhydrous [PMID 25596134]; cisplatin [PMID 25596134]; clodronic acid [PMID 25596134]; dexamethasone [PMID 28628672]; dioxygen [PMID 25596134]; indometacin [PMID 28628672]; iron dichloride [PMID 35984750]; menadione [PMID 20044591]; ozone [PMID 35430440]; sunitinib [PMID 31533062]; valproic acid [PMID 25979313].